Compound: 3PG-factor 420-0
KEGG compound C22299

## Properties
  Formula: C19H22N3O13P
  Exact mass: 531.0890
  Mol weight: 531.36

## Reactions
  3-(D-Glyceryl)-diphospho-5'-guanosine + 7,8-Didemethyl-8-hydroxy-5-deazariboflavin <=> GMP + 3PG-factor 420-0 (R12649, EC 2.7.8.28)

## Cross-references
  PubChem: 497619665
